MNXR134879: 14-methyl-trans-hexa-dec-2-enoyl-ACP:NADP+ oxidoreductase (A-specific)

Reaction: NADP(+) (MNXM5) + 14-methyl-hexa-decanoyl-ACP (MNXM8022) = NADPH (MNXM738702) + 14-methyl-trans-hexa-dec-2-enoyl-ACP (MNXM8024)
Not balanced or not checked.
Compounds:
- NADP(+) (MNXM5; chebi:58349), C21H25N7O17P3, charge -3, SMILES NC(=O)C1=CC=C[N+]([C@@H]2O[C@H](COP(=O)([O-])OP(=O)([O-])OC[C@H]3O[C@@H](N4C=NC5=C4N=CN=C5N)[C@H](OP(=O)([O-])[O-])[C@@H]3O)[C@@H](O)[C@H]2O)=C1
- 14-methyl-hexa-decanoyl-ACP (MNXM8022; seedM:cpd11519)
- NADPH (MNXM738702; chebi:57783), C21H26N7O17P3, charge -4, SMILES NC(=O)C1=CN([C@@H]2O[C@H](COP(=O)([O-])OP(=O)([O-])OC[C@H]3O[C@@H](N4C=NC5=C4N=CN=C5N)[C@H](OP(=O)([O-])[O-])[C@@H]3O)[C@@H](O)[C@H]2O)C=CC1
- 14-methyl-trans-hexa-dec-2-enoyl-ACP (MNXM8024; seedM:cpd11518)
EC numbers: 1.3.1.0

The same reaction in each source database:
- ModelSEED rxn05382 (14-methyl-trans-hexa-dec-2-enoyl-ACP:NADP+ oxidoreductase (A-specific)): NADPH + H+ + 14-methyl-trans-hexa-dec-2-enoyl-ACP = NADP + 14-methyl-hexa-decanoyl-ACP
